Complex: CIN85-SH3GL3 complex
Species: Homo sapiens
Database: CORUM
Functions: endocytosis; vesicle budding from membrane; vesicle organization
Purification: two hybrid; coimmunoprecipitation; pull down
Reference: PMID 11894096

Subunits (2):
- SH3GL3 (SH3 domain containing GRB2 like 3, endophilin A3): Endophilin-A3
- SH3KBP1 (SH3 domain containing kinase binding protein 1): SH3 domain-containing kinase-binding protein 1
